Compound: Phillygenin
KEGG compound C22586
Also called: (+)-Phillygenin

## Properties
- Formula: C21H24O6
- Exact mass: 372.1573
- Mol weight: 372.41

## Classification
- Dietary phytochemicals [br08012.html] > Other phytochemicals

## Cross-references
- CAS: 487-39-8
- PubChem: 497619945
